# melAB

Organism: Escherichia coli K-12 MG1655
Source: RegulonDB 14.5
Location: 4341911-4344790, forward strand
Promoter sequences: the transcription start is the capital letter

Genes in order:
1. melA (b4119): α-galactosidase
2. melB (b4120): melibiose:H+/Na+/Li+ symporter

Transcription units:
- melA, melB, from promoter melAp (sigma70), start -24 from melA, sequence tgggaatgctcaacctggaagccggaggttttctgcagattcgcctgccatgatgaagttAttcaagcaagccaggagatc; activated by CRP-cyclic-AMP, MelR-melibiose; repressed by MelR. Weak evidence, PMID 6319412, 9108148, 14982626, 12060687, 1445208, 11742992, 10760178, 28193904, 16621812, 10760179, 15466047, 10747919.
